Automatic matches of the figure's words to Homo sapiens gene names (unchecked): INS, AKT2, AKT1, SOD3

Caption: Signaling pathways important for C. elegans intestinal defenses against bacterial proliferation. A. DAF-2 insulin/IGF-I like signaling pathway. Activation of the DAF-2 receptor results in the phosphorylation of the phosphatidyl inositol 3 kinase (AGE-1) which catalyses the conversion of phosphatidylinositol biphosphate (PiP2) into phosphatidylinositol triphosphate (PiP3). The kinases PDK-1 and AKT-1/AKT-2 are activated by PiP3, which inhibits the transcription factor DAF-16. Relief of this inhibition leads to the expression of a set of stress response and antimicrobial genes. B. p38 MAPK pathway. PMK-1 is homologous to the mammalian p38 MAPK and acts downstream of NSY-1/MAKK kinase kinase and SEK-1/MAPK kinase. No interaction between TOL-1 and TIR-1 has been demonstrated. C. TGF-β pathway. The TGF-β homologue DBL-1 binds to the heterodimeric receptor SMA-6/DAF-4 and signals through the Smad proteins SMA-2, SMA-3 and SMA-4, which activate the transcription of genes involved in regulation of body size and innate immunity. The expression of lysozyme gene lys-1 is under the control of the p38 MAPK pathway and the DBL-1/TGF-β pathway. D. Mitochondrial enzymes. CLK-1 is an enzyme required for the biosynthesis of ubiquinoe CoQ9, an acceptor of electrons from both complexes I and II in C. elegans cells. Decreased complex I-dependent respiration of clk-1 mutants leads to decreased ROS production with lengthening lifespan and slowing development. TRX-1 is a mitochondrial oxidoreductase with important roles in lifespan regulation and oxidative stress response.
Paper: Control of intestinal bacterial proliferation in regulation of lifespan in Caenorhabditis elegans. Cynthia Portal-Celhay, et al. BMC Microbiol. 2012;12:49-49. PMC3342110, F1
Pathway figure: Signaling pathways important for C
